Inhibition, 5-hydroxytryptamine transporter (5-HTT; SERT) leads to Increased, serotonin (5-HT)
Key event relationship 643, AOP-Wiki
Upstream event: Inhibition, 5-hydroxytryptamine transporter (5-HTT; SERT)
Downstream event: Increased, serotonin (5-HT)

Part of:
- 5-hydroxytryptamine transporter (5-HTT; SERT) inhibition leading to population decline (AOP 97)
- 5-hydroxytryptamine transporter (5-HTT; SERT) inhibition leading to decreased shelter seeking and increased predation (AOP 98)
- 5-hydroxytryptamine transporter (5-HTT) inhibition leading to population increase (AOP 195)
- 5-hydroxytryptamine transporter inhibition leading to decreased reproductive success and population decline (AOP 203)
- 5-hydroxytryptamine transporter inhibition leading to increased reproductive success and population increase (AOP 204)